# TDG
Organism: Homo sapiens

Complexes listed under this subunit:
TDG x2 [PDB; PDB:3uo7, PDB:3uob, PDB:3ufj, PDB:2rba]